Reaction: NAD+ + H2O + trans-1-Formyl-cyclopropan-2-carboxylic acid <-> NADH + H+ + trans-1,2-Cyclopropanedicarboxylic acid (SABIO-RK)
MetaNetX Reaction: MNXR130754

Rattus norvegicus: succinate-semialdehyde dehydrogenase (NAD+) (EC 1.2.1.24).
  - NAD+ + H2O + trans-1-Formyl-cyclopropan-2-carboxylic acid => NADH + trans-1,2-Cyclopropanedicarboxylic acid + H+; pH 8.6, 30 °C; Vmax 4.167e-12 mol/s, Km(trans-1-Formyl-cyclopropan-2-carboxylic acid) 5.7e-06 M, concentration(NAD+) 0.000325 M